# RBL2 complex (EP300, E2F4, E2F5, HDAC1, RBL2, SUV39H1)

Organism: Homo sapiens
Source: CORUM
Cell line: breast carcinoma cell lines; MCF-7 (ER-positive), MDAMB-231 (ER-negative), and the mammary epithelia
Purification: coimmunoprecipitation; far western blotting; chromatin immunoprecipitation assay
Reference: PMID 12789259

pRb2/p130-E2F4/5-HDAC1-SUV39H1-p300 and pRb2/p130-E2F4/5-HDAC1-SUV39H1-DNMT1 multimolecular complexes mediate the transcription of estrogen receptor-alpha in breast cancer.

Subunits (6):
- E2F4 (E2F transcription factor 4): Transcription factor E2F4
- E2F5 (E2F transcription factor 5): Transcription factor E2F5
- EP300 (EP300 lysine acetyltransferase): Histone acetyltransferase p300
- HDAC1 (histone deacetylase 1): Histone deacetylase 1
- RBL2 (RB transcriptional corepressor like 2): Retinoblastoma-like protein 2
- SUV39H1 (SUV39H1 histone lysine methyltransferase): Histone-lysine N-methyltransferase SUV39H1

Synonyms: pRb2/p130-multimolecular complex (RB2, E2F4,E2F5, HDAC1, SUV39H1, P300)
Functions: DNA-templated transcription; lysine N-methyltransferase activity; nuclear estrogen receptor activity; histone deacetylase binding
Disease: breast cancer
